(2E)-5-methylhexenoyl-[ACP] + NADH + H(+) = 5-methylhexanoyl-[ACP] + NAD(+)
Rhea reaction RHEA:55124

Participants:
- (2E)-5-methylhexenoyl-[ACP]: GENERIC:14097; reactive part O-[S-(2E)-5-methylhexenoylpantetheine-4'-phosphoryl]serine residue (CHEBI:138610)
- NADH [NADH(2−)]: CHEBI:57945; formula C21H27N7O14P2, charge -2; SMILES NC(=O)C1=CN([C@@H]2O[C@H](COP(=O)([O-])OP(=O)([O-])OC[C@H]3O[C@@H](n4cnc5c(N)ncnc54)[C@H](O)[C@@H]3O)[C@@H](O)[C@H]2O)C=CC1
- H(+) [hydron]: CHEBI:15378; formula H, charge 1; SMILES [H+]
- 5-methylhexanoyl-[ACP]: GENERIC:14098; reactive part O-[S-5-methylhexanoylpantetheine-4'-phosphoryl]serine residue (CHEBI:138611)
- NAD(+) [NAD(1−)]: CHEBI:57540; formula C21H26N7O14P2, charge -1; SMILES NC(=O)c1ccc[n+]([C@@H]2O[C@H](COP(=O)([O-])OP(=O)([O-])OC[C@H]3O[C@@H](n4cnc5c(N)ncnc54)[C@H](O)[C@@H]3O)[C@@H](O)[C@H]2O)c1
Reaction SMILES (left to right): *N[C@@H](COP(=O)([O-])OCC(C)(C)[C@@H](O)C(=O)NCCC(=O)NCCSC(=O)/C=C/CC(C)C)C(*)=O.NC(=O)C1=CN([C@@H]2O[C@H](COP(=O)([O-])OP(=O)([O-])OC[C@H]3O[C@@H](N4C=NC5=C4N=CN=C5N)[C@H](O)[C@@H]3O)[C@@H](O)[C@H]2O)C=CC1.[H+]>>*N[C@@H](COP(=O)([O-])OCC(C)(C)[C@@H](O)C(=O)NCCC(=O)NCCSC(=O)CCCC(C)C)C(*)=O.NC(=O)C1=CC=C[N+]([C@@H]2O[C@H](COP(=O)([O-])OP(=O)([O-])OC[C@H]3O[C@@H](N4C=NC5=C4N=CN=C5N)[C@H](O)[C@@H]3O)[C@@H](O)[C@H]2O)=C1
Status: approved, chemically balanced.

Enzymes curated in Swiss-Prot (1 proteins, 1 organisms):
- Escherichia coli (strain K12): fabI, Enoyl-[acyl-carrier-protein] reductase [NADH] FabI (P0AEK4; physiological direction left-to-right; experimental; PMID:10629181)

Literature: PMID:10629181
